Molybdopterin biosynthesis in Staphylococcus epidermidis (strain ATCC 35984 / DSM 28319 / BCRC 17069 / CCUG 31568 / BM 3577 / RP62A)

Class: Cofactor biosynthesis

Member: GTP 3',8-cyclase, gene moaA (SERP1850), UniProt Q5HLY1, EC 4.1.99.22
  GTP + AH2 + S-adenosyl-L-methionine = (8S)-3',8-cyclo-7,8-dihydroguanosine 5'-triphosphate + 5'-deoxyadenosine + L-methionine + A + H(+) [RHEA:49576]
  Cofactors: [4Fe-4S] cluster
  Evidence for the pathway: by sequence model
Member: Molybdenum cofactor biosynthesis protein B, gene moaB (SERP1857), UniProt Q5HLX4
  Function: May be involved in the biosynthesis of molybdopterin.
Member: Cyclic pyranopterin monophosphate synthase, gene moaC (SERP1856), UniProt Q5HLX5, EC 4.6.1.17
  (8S)-3',8-cyclo-7,8-dihydroguanosine 5'-triphosphate = cyclic pyranopterin phosphate + diphosphate [RHEA:49580]
  Evidence for the pathway: by sequence model
Member: Molybdopterin synthase catalytic subunit, gene moaE (SERP1853), UniProt Q5HLX8, EC 2.8.1.12
  2 [molybdopterin-synthase sulfur-carrier protein]-C-terminal-Gly-aminoethanethioate + cyclic pyranopterin phosphate + H2O = molybdopterin + 2 [molybdopterin-synthase sulfur-carrier protein]-C-terminal Gly-Gly + 2 H(+) [RHEA:26333]
Member: Molybdopterin molybdenumtransferase, gene moeA (SERP1855), UniProt Q5HLX6, EC 2.10.1.1
  adenylyl-molybdopterin + molybdate = Mo-molybdopterin + AMP + H(+) [RHEA:35047]
  Cofactors: Mg(2+)
  Function: Catalyzes the insertion of molybdate into adenylated molybdopterin with the concomitant release of AMP.
